Pathway: protein lipoylation via endogenous pathway
Organism: Salmonella choleraesuis (strain SC-B67)

Class: Protein modification

Sub-pathway: protein N(6)-(lipoyl)lysine from octanoyl-[acyl-carrier-protein]
Step 1 of 2: Octanoyltransferase, gene lipB (SCH_0664), UniProt Q57RU1, EC 2.3.1.181
  octanoyl-[ACP] + L-lysyl-[protein] = N(6)-octanoyl-L-lysyl-[protein] + holo-[ACP] + H(+) [RHEA:17665]
  Location: Cytoplasm
  Evidence for the pathway: by sequence model
Step 2 of 2: Lipoyl synthase, gene lipA (SCH_0662), UniProt Q57RU3, EC 2.8.1.8
  [[Fe-S] cluster scaffold protein carrying a second [4Fe-4S](2+) cluster] + N(6)-octanoyl-L-lysyl-[protein] + 2 oxidized [2Fe-2S]-[ferredoxin] + 2 S-adenosyl-L-methionine + 4 H(+) = [[Fe-S] cluster scaffold protein] + N(6)-[(R)-dihydrolipoyl]-L-lysyl-[protein] + 4 Fe(3+) + 2 hydrogen sulfide + 2 5'-deoxyadenosine + 2 L-methionine + 2 reduced [2Fe-2S]-[ferredoxin] [RHEA:16585]
  Cofactors: [4Fe-4S] cluster
  Location: Cytoplasm
  Evidence for the pathway: by sequence model
